Pathway figure: Conceptual model displaying the decomposition network of SOM in high-Arctic peat soils
Paper: Metabolic and trophic interactions modulate methane production by Arctic peat microbiota in response to warming. Alexander Tøsdal Tveit, et al. Proc Natl Acad Sci U S A. 2015 May 12;112(19):E2507-E2516. PMC4434766, F6

Caption: Conceptual model displaying the decomposition network of SOM in high-Arctic peat soils. SOM input is from two main sources: plants and microbial cells. The selection of network components is based on the combined information presented in the study, including inhibition studies; measurements of gases, organic acids, and ethanol; enzyme assays; metatranscriptomics; and metagenomics. Each colored box represents a biochemical transformation of a substrate (origin of arrow) to a product (end point of arrow). Dashed lines indicate a less prominent pathway (i.e., butyrate oxidation). The dotted line indicates putative links between metabolisms/pools (ethanol oxidation and PHB metabolism; availability of plant cell wall proteins). The color coding is based on the identified temperature responses. Blue: decrease in transcription; red: increase in transcription; green: a switch in the taxa responsible, with consequences for propionate and acetate metabolisms; white: no clear change. Pathways are indicated by letters a–s: a, hydrolysis; b, c, and d, primary fermentations; e, ethanol fermentation to propionate and acetate or to acetate and H2; f, PHB metabolism; g and h, acetogenesis; i, propionate fermentation to acetate, formate, and H2 or to acetate and H2; j, butyrate fermentation to acetate, formate, and H2 or to acetate and H2; k, methanogenesis from acetate; l, methanogenesis from H2 and CO2; m, methanogenesis from formate; n, proteolysis; o, penta-glycine proteolysis; p, glycine cleavage/degradation; q, sarcosine reduction; r, betaine reduction; s, methanogenesis from methylamines.
